Reaction: a cis-keto-C60-meroacyl-[acp] (MNXM10983) + S-adenosyl-L-homocysteine (MNXM1102167) + H(+) (MNXM1) = S-adenosyl-L-methionine (MNXM1363767) + a cis-delta21-39-oxo-40-methyl-C59:1-[acp] (MNXM147970)
Mass and charge balanced.
Compounds:
- a cis-keto-C60-meroacyl-[acp] (MNXM10983; metacycM:cis-21-CP-39-keto-40-Me-C60-ACPs), C74H139N3O10PS*2, charge -1, SMILES [*]N[C@@H](COP(=O)([O-])OCC(C)(C)[C@@H](O)C(=O)NCCC(=O)NCCSC(=O)CCCCCCCCCCCCCCCCCCC[C@@H]1C[C@@H]1CCCCCCCCCCCCCCCCC(=O)C(C)CCCCCCCCCCCCCCCCCC)C([*])=O
- S-adenosyl-L-homocysteine (MNXM1102167; chebi:57856), C14H20N6O5S, charge 0, SMILES NC1=NC=NC2=C1N=CN2[C@@H]1O[C@H](CSCC[C@H]([NH3+])C(=O)[O-])[C@@H](O)[C@H]1O
- H(+) (MNXM1; mnx:PROTON), H, charge 1, SMILES [H+]
- S-adenosyl-L-methionine (MNXM1363767; chebi:59789), C15H23N6O5S, charge 1, SMILES C[S+](CC[C@H]([NH3+])C(=O)[O-])C[C@H]1O[C@@H](N2C=NC3=C2N=CN=C3N)[C@H](O)[C@@H]1O
- a cis-delta21-39-oxo-40-methyl-C59:1-[acp] (MNXM147970; metacycM:cis-D21-39-oxo-40-Me-C59-1-ACPs), C73H137N3O10PS*2, charge -1, SMILES [*]N[C@@H](COP(=O)([O-])OCC(C)(C)[C@@H](O)C(=O)NCCC(=O)NCCSC(=O)CCCCCCCCCCCCCCCCCCC/C=C\CCCCCCCCCCCCCCCCC(=O)C(C)CCCCCCCCCCCCCCCCCC)C([*])=O

The same reaction in each source database:
- MetaCyc: S-adenosyl-L-methionine + a cis-delta21-39-oxo-40-methyl-C59:1-[acp] => a cis-keto-C60-meroacyl-[acp] + S-adenosyl-L-homocysteine + H+
- ModelSEED: S-Adenosyl-L-methionine + a cis-delta21-39-oxo-40-methyl-C59:1-[acp] = S-Adenosyl-homocysteine + H+ + a cis-keto-C60-meroacyl-[acp]

Names: cis-Delta21-39-hydroxy-40-methyl-C59:1-[acp] reductase; cis-delta21-39-hydroxy-40-methyl-C59:1-[acp] reductase; cyclopropane-fatty-acyl-phospholipid synthase
EC numbers: 2.1.1.79 (cyclopropane-fatty-acyl-phospholipid synthase)
Source identifiers: MetaCyc RXN1G-3641, ModelSEED rxn46662
MetaNetX MNXR123552
